Organism: Pseudomonas entomophila (strain DSM 28517 / CCUG 61470 / CECT 7985 / L48)

Sub-pathway: dUMP from dCTP (dUTP route)
Step 2 of 2: Deoxyuridine 5'-triphosphate nucleotidohydrolase, gene dut (PSEEN5433), UniProt Q1I2U1, EC 3.6.1.23
  dUTP + H2O = dUMP + diphosphate + H(+) [RHEA:10248]
  Cofactors: Mg(2+)
  Function: This enzyme is involved in nucleotide metabolism: it produces dUMP, the immediate precursor of thymidine nucleotides and it decreases the intracellular concentration of dUTP so that uracil cannot be incorporated into DNA.
  Evidence for the pathway: by sequence model

Pathway: dUMP biosynthesis (pyrimidine metabolism) in Pseudomonas entomophila (strain DSM 28517 / CCUG 61470 / CECT 7985 / L48).
